EC 1.13.11.82: 8'-apo-carotenoid 13,14-cleaving dioxygenase (BRENDA)
Reaction: 8'-apo-beta-carotenal + O2 = 13-apo-beta-carotenone + 2,6-dimethyldeca-2,4,6,8-tetraenedial
Class: Oxidoreductases > Acting on single donors with incorporation of molecular oxygen (oxygenases) > With incorporation of two atoms of oxygen
Synonyms: NACOX1

Protein:
- Novosphingobium aromaticivorans, Novosphingobium aromaticivorans DSM 12444 [Kim 2012]

Natural substrates and products:
- 8'-apo-beta-carotenal + O2 -> 13-apo-beta-carotenone + 2,6-dimethyldeca-2,4,6,8-tetraenedial; Novosphingobium aromaticivorans, Novosphingobium aromaticivorans DSM 12444 [Kim 2012]

Substrates and products:
- no activity with alpha-carotene, beta-carotene, beta-cryptoxanthin, zeaxanthin, lutein, beta-apo-12'-carotenal, and lycopene; Novosphingobium aromaticivorans, Novosphingobium aromaticivorans DSM 12444 [Kim 2012]
- 4'-apo-beta-carotenal + O2 -> ?; Novosphingobium aromaticivorans, Novosphingobium aromaticivorans DSM 12444 [Kim 2012]
- 8'-apo-beta-carotenal + O2 -> 13-apo-beta-carotenone + 2,6-dimethyldeca-2,4,6,8-tetraenedial (best substrate); Novosphingobium aromaticivorans, Novosphingobium aromaticivorans DSM 12444 [Kim 2012]
- gamma-carotene + O2 -> ?; Novosphingobium aromaticivorans, Novosphingobium aromaticivorans DSM 12444 [Kim 2012]

Metals and ions:
- Fe2+ (0.01 mM Fe2+ strongly enhances the enzyme activity); Novosphingobium aromaticivorans [Kim 2012]

KM:
- 0.021 mM for 8'-apo-beta-carotenal (at pH 8.0 and 45°C); Novosphingobium aromaticivorans [Kim 2012]
- 0.037 mM for 4'-apo-beta-carotenal (at pH 8.0 and 45°C); Novosphingobium aromaticivorans [Kim 2012]
- 0.203 mM for gamma-carotene (at pH 8.0 and 45°C); Novosphingobium aromaticivorans [Kim 2012]

kcat:
- 0.0033 s-1 for gamma-carotene (at pH 8.0 and 45°C); Novosphingobium aromaticivorans [Kim 2012]
- 0.14 s-1 for 4'-apo-beta-carotenal (at pH 8.0 and 45°C); Novosphingobium aromaticivorans [Kim 2012]
- 0.417 s-1 for 8'-apo-beta-carotenal (at pH 8.0 and 45°C); Novosphingobium aromaticivorans [Kim 2012]

kcat/KM:
- 0.014 mM-1 s-1 for gamma-carotene (at pH 8.0 and 45°C); Novosphingobium aromaticivorans [Kim 2012]
- 19.57 mM-1 s-1 for 8'-apo-beta-carotenal (at pH 8.0 and 45°C); Novosphingobium aromaticivorans [Kim 2012]
- 3.78 mM-1 s-1 for 4'-apo-beta-carotenal (at pH 8.0 and 45°C); Novosphingobium aromaticivorans [Kim 2012]

Variants:
- H170A (the mutant has 0.08% iron content and 2.3% activity compared to the wild type enzyme); Novosphingobium aromaticivorans [Kim 2012]
- H219A (the mutant has no iron content and 1.1% activity compared to the wild type enzyme); Novosphingobium aromaticivorans [Kim 2012]
- H284A (the mutant has 0.14% iron content and 2% activity compared to the wild type enzyme); Novosphingobium aromaticivorans [Kim 2012]
- H460A (the inactive mutant has no iron content); Novosphingobium aromaticivorans [Kim 2012]

Subunits:
- monomer (1 * 52000, SDS-PAGE); Novosphingobium aromaticivorans [Kim 2012]
- monomer (1 * 52130, calculated from amino acid sequence); Novosphingobium aromaticivorans [Kim 2012]

Molecular weight:
- 52000 Da (gel filtration); Novosphingobium aromaticivorans [Kim 2012]

pH optimum:
- 8; Novosphingobium aromaticivorans [Kim 2012]

pH range:
- 7-9 (more than 60% activity between pH 7.0 and 9.0); Novosphingobium aromaticivorans [Kim 2012]

Temperature optimum:
- 45 °C; Novosphingobium aromaticivorans [Kim 2012]

Temperature range:
- 35-50 °C (60% or more activity between 35 and 50°C, about 25% activity at 55°C); Novosphingobium aromaticivorans [Kim 2012]

Thermal stability:
- 40-50 °C (the half-lives of the enzyme at 40, 45, 50, 55 and 60°C are 23.4, 15.3, 8.2, 3.8, and 0.6 h, respectively); Novosphingobium aromaticivorans [Kim 2012]

Cloning:
- expressed in Escherichia coli ER2566 cells; Novosphingobium aromaticivorans [Kim 2012]

Purification:
- His-Trap affinity column chromatography; Novosphingobium aromaticivorans [Kim 2012]

Names used:
- apo-carotenoid 13,14-dioxygenase; Novosphingobium aromaticivorans [Kim 2012]
- NACOX1; Novosphingobium aromaticivorans [Kim 2012]

References:
[Kim 2012] Kim, Y.; Seo, E.; Oh, D. Characterization of an apo-carotenoid 13,14-dioxygenase from Novosphingobium aromaticivorans that converts beta-apo-8'-carotenal to beta-apo-13-carotenone (2012), Biotechnol. Lett., 34, 1851-1856 .